EC 3.1.3.40: guanidinodeoxy-scyllo-inositol-4-phosphatase (BRENDA)
Reaction: 1-guanidino-1-deoxy-scyllo-inositol 4-phosphate + H2O = 1-guanidino-1-deoxy-scyllo-inositol + phosphate
Class: Hydrolases > Acting on ester bonds > Phosphoric-monoester hydrolases
Synonyms: phosphatase, 1-guanidino-scyllo-inositol 4-, 1-guanidino-1-deoxy-scyllo-inositol-4-P phosphohydrolase
KEGG pathways: Biosynthesis of secondary metabolites; Streptomycin biosynthesis
MetaCyc pathways: streptomycin biosynthesis

Protein:
- ATCC 11062; Streptomyces bikiniensis [Walker 1975]
- ATCC 12475; Streptomyces griseus [Walker 1971]
- ATCC 12628; Streptomyces griseocarneus [Walker 1971]
- ATCC 14077; Streptomyces galbus [Walker 1971]

Natural substrates and products:
- 1-guanidino-1-deoxy-scyllo-inositol 4-phosphate + H2O -> ? (streptidine biosynthesis); Streptomyces griseus, Streptomyces griseocarneus, Streptomyces galbus [Walker 1971]
- 1-guanidino-1-deoxy-scyllo-inositol 4-phosphate + H2O -> ? (streptomycin biosynthesis); Streptomyces bikiniensis, Streptomyces griseus, Streptomyces griseocarneus, Streptomyces galbus [Walker 1975, Walker 1971]

Substrates and products:
- 1-D-guanidino-5-amino-1,5-dideoxy-scyllo-inositol 4-phosphate + H2O -> ?; Streptomyces bikiniensis [Walker 1975]
- 1-guanidino-1-deoxy-scyllo-inositol 4-phosphate + H2O -> 1-guanidino-1-deoxy-scyllo-inositol + phosphate; Streptomyces bikiniensis, Streptomyces griseus, Streptomyces griseocarneus, Streptomyces galbus [Walker 1975, Walker 1971]
- 2-guanidino-2-deoxy-neo-inositol 5-phosphate + H2O -> ?; Streptomyces bikiniensis, Streptomyces griseus, Streptomyces griseocarneus, Streptomyces galbus [Walker 1975, Walker 1971]
- N-amidinostreptamine phosphate + H2O -> N-amidinostreptamine + phosphate; Streptomyces griseus, Streptomyces griseocarneus, Streptomyces galbus [Walker 1971]

Metals and ions:
- Mn2+, Zn2+, Ca2+, Cu2+, Fe2+, K+ no substitute for Mg2+; Streptomyces griseus, Streptomyces griseocarneus, Streptomyces galbus [Walker 1971]
- Mg2+ (absolute and relatively specific requirement for); Streptomyces bikiniensis, Streptomyces griseus, Streptomyces griseocarneus, Streptomyces galbus [Walker 1975, Walker 1971]

Inhibitors (-):
- cystamine; Streptomyces bikiniensis, Streptomyces galbus, Streptomyces griseocarneus, Streptomyces griseus [Walker 1975, Walker 1971]
- formamide disulfide hydrochloride; Streptomyces bikiniensis, Streptomyces galbus, Streptomyces griseocarneus, Streptomyces griseus [Walker 1975, Walker 1971]
- p-chloromercuribenzoate; Streptomyces bikiniensis [Walker 1975]
- p-hydroxymercuribenzoate; Streptomyces galbus, Streptomyces griseocarneus, Streptomyces griseus [Walker 1971]
- PO43-; Streptomyces galbus, Streptomyces griseocarneus, Streptomyces griseus [Walker 1971]

Source tissue:
- mycelium; Streptomyces bikiniensis, Streptomyces griseus, Streptomyces griseocarneus, Streptomyces galbus [Walker 1975, Walker 1971]

pH optimum:
- 7.4; Streptomyces griseus, Streptomyces griseocarneus, Streptomyces galbus [Walker 1971]

Temperature optimum:
- 35 °C (assay at); Streptomyces bikiniensis [Walker 1975]

References:
[Walker 1975] Walker, J.B. 1-Guanidino-1-deoxy-scyllo-inositol-4-P phosphohydrolase (1975), Methods Enzymol., 43, 459-461.
[Walker 1971] Walker, M.S.; Walker, J.B. Streptomycin biosynthesis. Separation and substrate specificities of phosphatases acting on guanidinodeoxy-scyllo-inositol phosphate and streptomycin-(streptidino)phosphate (1971), J. Biol. Chem., 246, 7034-7040.